# Mitogen-activated protein kinase

Organism: Homo sapiens

## Subunits
Mitogen-activated protein kinase 1 (MAPK1, UniProt P28482), EC 2.7.11.24. Acts as a transcriptional repressor. Binds to a [GC]AAA[GC] consensus sequence. Repress the expression of interferon gamma-induced genes. Seems to bind to the promoter of CCL5, DMP1, IFIH1, IFITM1, IRF7, IRF9, LAMP3, OAS1, OAS2, OAS3 and STAT1. Transcriptional activity is independent of kinase activity
Mitogen-activated protein kinase 3 (MAPK3, UniProt P27361), EC 2.7.11.24. Involved in both the initiation and regulation of meiosis, mitosis, and postmitotic functions in differentiated cells by phosphorylating a number of transcription factors such as ELK-1. Phosphorylates EIF4EBP1; required for initiation of translation. Phosphorylates microtubule-associated protein 2 (MAP2). Phosphorylates SPZ1. Phosphorylates heat shock factor protein 4 (HSF4)

## Regulation
Dual specificity mitogen-activated protein kinase kinase 1 activates (+) Mitogen-activated protein kinase
Mitogen-activated protein kinase activates (+) Ribosomal protein S6 kinase alpha-5
Mitogen-activated protein kinase activates (+) Ribosomal protein S6 kinase alpha-1
Active Dual specificity mitogen-activated protein kinase kinase 1 activates (+) Mitogen-activated protein kinase
Mitogen-activated protein kinase activates (+) ELK1
Mitogen-activated protein kinase activates (+) ETS domain-containing protein Elk-1
Mitogen-activated protein kinase activates (+) Early growth response protein 1